Rattanakul2003_BoneFormation_PTHadministration (BioModels MODEL1012140000)

Publication: PMID 12753937

This a model from the article:
Modeling of bone formation and resorption mediated by parathyroid hormone: response to estrogen/PTH therapy.
Rattanakul C, Lenbury Y, Krishnamara N, Wollkind DJ. Biosystems 2003:70(1):55-72. 12753937 ,
Abstract:
Bone, a major reservoir of body calcium, is under the hormonal control of the parathyroid hormone (PTH). Several aspects of its growth, turnover, and mechanism, occur in the absence of gonadal hormones. Sex steroids such as estrogen, nonetheless, play an important role in bone physiology, and are extremely essential to maintain bone balance in adults. In order to provide a basis for understanding the underlying mechanisms of bone remodeling as it is mediated by PTH, we propose here a mathematical model of the process. The nonlinear system model is then utilized to study the temporal effect of PTH as well as the action of estrogen replacement therapy on bone turnover. Analysis of the model is done on the assumption, supported by reported clinical evidence, that the process is characterized by highly diversified dynamics, which warrants the use of singular perturbation arguments. The model is shown to exhibit limit cycle behavior, which can develop into chaotic dynamics for certain ranges of the system's parametric values. Effects of estrogen and PTH administrations are then investigated by extending on the core model. Analysis of the model seems to indicate that the paradoxical observation that intermittent PTH administration causes net bone deposition while continuous administration causes net bone loss, and certain other reported phenomena may be attributed to the highly diversified dynamics which characterizes this nonlinear remodeling process.
About this model: This model represents the second model from the published paper (eqs 35-37). The model has been built on the core model (which describes changes in the concentration of PTH, the number of osteoclasts and the number of osteoblasts) by considering the effects of exogenous PTH administration - in this particular case pulsatile, for a period of 6 hours in an interval of 1 day. This model was taken from the CellML repository and automatically converted to SBML.
The original model was: rattananakul, lenbury, krishnamara, wollkind. (2003) - version01
The original CellML model was created by:
Lloyd, Catherine, May
The University of Auckland
Auckland Bioengineering Institute


Species
- PTH: symbol x; initial 2
- active osteoclasts: symbol y; initial 1
- active osteoblasts: symbol z; initial 0.15

Rules and equations
- d(x)/dt = {a1 / (k1 + y) - b1 * x if time >= 0 and time < 10000; a1 / (k1 + y) - b1 * x + kp if time >= 10000 and time < 10360; a1 / (k1 + y) - b1 * x if time >= 10360 and time < 11440; a1 / (k1 + y) - b1 * x + kp if time >= 11440 and time < 11800; a1 / (k1 + y) - b1 * x if time >= 11800 and time < 12880; a1 / (k1 + y) - b1 * x + kp if time >= 12880 and time < 13240; a1 / (k1 + y) - b1 * x if time >= 13240 and time < 14320; a1 / (k1 + y) - b1 * x + kp if time >= 14320 and time < 14680; a1 / (k1 + y) - b1 * x if time >= 14680 and time < 15760; a1 / (k1 + y) - b1 * x + kp if time >= 15760 and time < 16120; a1 / (k1 + y) - b1 * x if time >= 16120 and time < 17560; a1 / (k1 + y) - b1 * x + kp if time >= 17560 and time < 17920; a1 / (k1 + y) - b1 * x if time >= 17920 and time < 19360; a1 / (k1 + y) - b1 * x + kp if time >= 19360 and time < 19720; a1 / (k1 + y) - b1 * x if time >= 19720 and time < 21160; a1 / (k1 + y) - b1 * x + kp if time >= 21160 and time < 21520; a1 / (k1 + y) - b1 * x if time >= 21520 and time < 22960; a1 / (k1 + y) - b1 * x + kp if time >= 22960 and time < 23320; a1 / (k1 + y) - b1 * x if time >= 23320 and time < 24760; a1 / (k1 + y) - b1 * x + kp if time >= 24720 and time < 25120; a1 / (k1 + y) - b1 * x if time >= 25120 and time < 26560; a1 / (k1 + y) - b1 * x + kp if time >= 26560 and time < 26920; a1 / (k1 + y) - b1 * x if time >= 26920 and time < 28360; a1 / (k1 + y) - b1 * x + kp if time >= 28360 and time < 28720; a1 / (k1 + y) - b1 * x if time >= 28720 and time < 30160; a1 / (k1 + y) - b1 * x + kp if time >= 30160 and time < 30520}
- d(y)/dt = epsilon * ((a2 + a3 * x) * y * z / (k2 + x^2) - b2 * y)
- d(z)/dt = epsilon * delta * (a4 * x - (a5 * x * z / (k3 + x) + b3 * z))

Parameters
epsilon = 0.1; delta = 0.9; a1 = 0.05; a2 = 0.009; a3 = 0.675; a4 = 0.01; a5 = 0.005; b1 = 0.1; b2 = 0.3; b3 = 0.01; k1 = 0.1; k2 = 0.5
k3 = 0.025; kp = 0.5